Organism: Rhodobacter capsulatus (Rhodopseudomonas capsulata)

Sub-pathway: alpha-ribazole from 5,6-dimethylbenzimidazole
Step 1 of 2: Nicotinate-nucleotide--dimethylbenzimidazole phosphoribosyltransferase, gene cobT, UniProt P0CY58, EC 2.4.2.21
  5,6-dimethylbenzimidazole + nicotinate beta-D-ribonucleotide = alpha-ribazole 5'-phosphate + nicotinate + H(+) [RHEA:11196]
  Function: Catalyzes the synthesis of alpha-ribazole-5'-phosphate from nicotinate mononucleotide (NAMN) and 5,6-dimethylbenzimidazole (DMB).

Pathway: alpha-ribazole biosynthesis (nucleoside biosynthesis) in Rhodobacter capsulatus (Rhodopseudomonas capsulata).
